Relations between molecules in a Homo sapiens pathway from NCI Pathway Interaction Database.
Pathway Commons derived these pairs by rule from the database's reactions. Any PMIDs belong to those reactions, and may not test the pair.

Ca ++ affects PRRT2 [PMID 11532940].
GTP affects PIK3CA [PMID 1375946, 1381348, 1655887, 1718989, 7499247, 7509794 and 56 more]; PIK3R1 [PMID 1375946, 1381348, 1655887, 1718989, 7499247, 7509794 and 62 more].
Each of BCL6, BCR, EDNRA, EDNRB changes the state of ARFGAP1 [PMID 1319997, 2558572, 3144974, 8474027, 9388229, 15143197 and 2 more]; CALM1, CALM2, CALM3 [PMID 1319997, 2558572, 3144974, 8474027, 12429574, 15143197 and 4 more]; CHN2 [PMID 1319997, 2558572, 3144974, 8474027, 15143197, 16452634 and 2 more]; HRAS [PMID 1319997, 1379346, 2558572, 3144974, 7637786, 7684828 and 32 more]; KRAS [PMID 1319997, 2558572, 3144974, 8474027, 10918068, 12782630 and 4 more]; NFATC2 [PMID 1319997, 2558572, 3144974, 8474027, 15117942, 15143197 and 2 more]; NRAS [PMID 1319997, 1379346, 2558572, 3144974, 8474027, 9228027 and 12 more]; PRKCA [PMID 1319997, 2558572, 3144974, 8319594, 8474027, 8486706 and 10 more]; PRKCB, PRKCG [PMID 1319997, 2558572, 3144974, 8319594, 8474027, 9296496 and 4 more]; PRKCD [PMID 1319997, 2558572, 3144974, 7935392, 8319594, 8474027 and 8 more]; PRKCE [PMID 1319997, 2558572, 3144974, 7737351, 8319594, 8474027 and 8 more]; PRKCH [PMID 1319997, 2558572, 3144974, 8319594, 8474027, 15143197 and 2 more]; PRKCQ [PMID 1319997, 2558572, 3144974, 3919143, 8319594, 8474027 and 8 more]; PRRT2 [PMID 1319997, 2558572, 3144974, 8474027, 10342794, 11532940 and 3 more]; RASGRP1 [PMID 1319997, 2558572, 3144974, 8474027, 9819387, 15143197 and 3 more]; RASGRP2 [PMID 1319997, 2558572, 3144974, 8474027, 10918068, 14702343 and 3 more]; RRAS [PMID 1319997, 2558572, 3144974, 8474027, 9228027, 10777492 and 10 more]; TRPC3 [PMID 1319997, 2558572, 3144974, 8474027, 10677043, 15143197 and 2 more].
BLNK changes the state of ARFGAP1 [PMID 1319997, 1708307, 2558572, 3144974, 8125934, 8316840 and 21 more]; CALM1, CALM2, CALM3 [PMID 1319997, 1708307, 2558572, 3144974, 8125934, 8316840 and 23 more]; CHN2 [PMID 1319997, 1708307, 2558572, 3144974, 8125934, 8316840 and 21 more]; HRAS [PMID 1319997, 1379346, 1708307, 2558572, 3144974, 7637786 and 51 more]; KRAS [PMID 1319997, 1708307, 2558572, 3144974, 8125934, 8316840 and 23 more]; NFATC2 [PMID 1319997, 1708307, 2558572, 3144974, 8125934, 8316840 and 21 more]; NRAS [PMID 1319997, 1379346, 1708307, 2558572, 3144974, 8125934 and 31 more]; PRKCA [PMID 1319997, 1374290, 1376928, 1599430, 1705565, 1708307 and 48 more]; PRKCB [PMID 1319997, 1374290, 1376928, 1599430, 1705565, 1708307 and 39 more]; PRKCD [PMID 1319997, 1374290, 1376928, 1599430, 1705565, 1708307 and 38 more]; PRKCE [PMID 1319997, 1374290, 1376928, 1599430, 1705565, 1708307 and 38 more]; PRKCG [PMID 1319997, 1374290, 1376928, 1599430, 1705565, 1708307 and 35 more]; PRKCH [PMID 1319997, 1374290, 1376928, 1599430, 1705565, 1708307 and 32 more]; PRKCQ [PMID 1319997, 1374290, 1376928, 1599430, 1705565, 1708307 and 38 more]; PRRT2 [PMID 1319997, 1708307, 2558572, 3144974, 8125934, 8316840 and 22 more]; RASGRP1 [PMID 1319997, 1374290, 1376928, 1599430, 1705565, 1708307 and 40 more]; RASGRP2 [PMID 1319997, 1374290, 1376928, 1599430, 1705565, 1708307 and 34 more]; RRAS [PMID 1319997, 1708307, 2558572, 3144974, 8125934, 8316840 and 29 more]; TRPC3 [PMID 1319997, 1374290, 1376928, 1599430, 1705565, 1708307 and 36 more].
BTK changes the state of ARFGAP1 [PMID 1319997, 1708307, 2558572, 3144974, 8125934, 8316840 and 21 more]; CALM1, CALM2, CALM3 [PMID 1319997, 1708307, 2558572, 3144974, 8125934, 8316840 and 23 more]; CHN2 [PMID 1319997, 1708307, 2558572, 3144974, 8125934, 8316840 and 21 more]; HRAS [PMID 1319997, 1379346, 1708307, 2558572, 3144974, 7637786 and 51 more]; KRAS [PMID 1319997, 1708307, 2558572, 3144974, 8125934, 8316840 and 23 more]; NFATC2 [PMID 1319997, 1708307, 2558572, 3144974, 8125934, 8316840 and 21 more]; NRAS [PMID 1319997, 1379346, 1708307, 2558572, 3144974, 8125934 and 31 more]; PRKCA [PMID 1319997, 1374290, 1376928, 1599430, 1705565, 1708307 and 54 more]; PRKCB [PMID 1319997, 1374290, 1376928, 1599430, 1705565, 1708307 and 45 more]; PRKCD [PMID 1319997, 1374290, 1376928, 1599430, 1705565, 1708307 and 54 more]; PRKCE [PMID 1319997, 1374290, 1376928, 1599430, 1705565, 1708307 and 45 more]; PRKCG [PMID 1319997, 1374290, 1376928, 1599430, 1705565, 1708307 and 35 more]; PRKCH [PMID 1319997, 1374290, 1376928, 1599430, 1705565, 1708307 and 32 more]; PRKCQ [PMID 1319997, 1374290, 1376928, 1599430, 1705565, 1708307 and 47 more]; PRRT2 [PMID 1319997, 1708307, 2558572, 3144974, 8125934, 8316840 and 22 more]; RASGRP1 [PMID 1319997, 1374290, 1376928, 1599430, 1705565, 1708307 and 48 more]; RASGRP2 [PMID 1319997, 1374290, 1376928, 1599430, 1705565, 1708307 and 42 more]; RRAS [PMID 1319997, 1708307, 2558572, 3144974, 8125934, 8316840 and 29 more]; TRPC3 [PMID 1319997, 1374290, 1376928, 1599430, 1705565, 1708307 and 43 more].
Each of CD79A, CD79B changes the state of ARFGAP1 [PMID 1319997, 2558572, 3144974, 8474027, 9388229, 15143197 and 2 more]; CALM1, CALM2, CALM3 [PMID 1319997, 2558572, 3144974, 8474027, 12429574, 15143197 and 4 more]; CHN2 [PMID 1319997, 2558572, 3144974, 8474027, 15143197, 16452634 and 2 more]; HRAS [PMID 1319997, 1379346, 2558572, 3144974, 7637786, 7684828 and 32 more]; KRAS [PMID 1319997, 2558572, 3144974, 8474027, 10918068, 12782630 and 4 more]; NFATC2 [PMID 1319997, 2558572, 3144974, 8474027, 15117942, 15143197 and 2 more]; NRAS [PMID 1319997, 1379346, 2558572, 3144974, 8474027, 9228027 and 12 more]; PRKCA [PMID 1319997, 1374290, 1376928, 1599430, 1705565, 2011584 and 29 more]; PRKCB [PMID 1319997, 1374290, 1376928, 1599430, 1705565, 2011584 and 20 more]; PRKCD [PMID 1319997, 1374290, 1376928, 1599430, 1705565, 2011584 and 19 more]; PRKCE [PMID 1319997, 1374290, 1376928, 1599430, 1705565, 2011584 and 19 more]; PRKCG [PMID 1319997, 1374290, 1376928, 1599430, 1705565, 2011584 and 16 more]; PRKCH [PMID 1319997, 1374290, 1376928, 1599430, 1705565, 2011584 and 13 more]; PRKCQ [PMID 1319997, 1374290, 1376928, 1599430, 1705565, 2011584 and 19 more]; PRRT2 [PMID 1319997, 2558572, 3144974, 8474027, 10342794, 11532940 and 3 more]; RASGRP1 [PMID 1319997, 1374290, 1376928, 1599430, 1705565, 2011584 and 21 more]; RASGRP2 [PMID 1319997, 1374290, 1376928, 1599430, 1705565, 2011584 and 15 more]; RRAS [PMID 1319997, 2558572, 3144974, 8474027, 9228027, 10777492 and 10 more]; TRPC3 [PMID 1319997, 1374290, 1376928, 1599430, 1705565, 2011584 and 17 more].
CSNK2A1 changes the state of JUN [PMID 1516134, 1846781, 7600582, 7744008, 7992057, 9184210 and 38 more]; SRF [PMID 1547771, 2046671, 18669648, 19778940, 20363803, 22115753 and 1 more].
EDN1 changes the state of ARFGAP1 [PMID 1319997, 2558572, 3144974, 8474027, 9388229, 15143197 and 2 more]; CALM1 [PMID 1319997, 2558572, 3144974, 8474027, 12429574, 15143197 and 7 more]; CALM2, CALM3 [PMID 1319997, 2558572, 3144974, 8474027, 12429574, 15143197 and 4 more]; CHN2 [PMID 1319997, 2558572, 3144974, 8474027, 15143197, 16452634 and 2 more]; HRAS [PMID 1319997, 1379346, 2558572, 3144974, 7637786, 7684828 and 32 more]; KRAS [PMID 1319997, 2558572, 3144974, 8474027, 10918068, 12782630 and 4 more]; NFATC2 [PMID 1319997, 2558572, 3144974, 8474027, 15117942, 15143197 and 2 more]; NRAS [PMID 1319997, 1379346, 2558572, 3144974, 8474027, 9228027 and 12 more]; PRKCA [PMID 1319997, 2558572, 3144974, 8319594, 8474027, 8486706 and 10 more]; PRKCB, PRKCG [PMID 1319997, 2558572, 3144974, 8319594, 8474027, 9296496 and 4 more]; PRKCD [PMID 1319997, 2558572, 3144974, 7935392, 8319594, 8474027 and 8 more]; PRKCE [PMID 1319997, 2558572, 3144974, 7737351, 8319594, 8474027 and 8 more]; PRKCH [PMID 1319997, 2558572, 3144974, 8319594, 8474027, 15143197 and 2 more]; PRKCQ [PMID 1319997, 2558572, 3144974, 3919143, 8319594, 8474027 and 8 more]; PRRT2 [PMID 1319997, 2558572, 3144974, 8474027, 10342794, 11532940 and 3 more]; RASGRP1 [PMID 1319997, 2558572, 3144974, 8474027, 9819387, 15143197 and 3 more]; RASGRP2 [PMID 1319997, 2558572, 3144974, 8474027, 10918068, 14702343 and 3 more]; RRAS [PMID 1319997, 2558572, 3144974, 8474027, 9228027, 10777492 and 10 more]; TRPC3 [PMID 1319997, 2558572, 3144974, 8474027, 10677043, 15143197 and 2 more].
ELK1 changes the state of FOS [PMID 9737716].
Each of GNA11, GNA14, GNA15, GNAQ changes the state of ARFGAP1 [PMID 1319997, 2558572, 3144974, 8474027, 9388229, 15143197 and 2 more]; CALM1, CALM2, CALM3 [PMID 1319997, 2558572, 3144974, 8474027, 12429574, 15143197 and 4 more]; CHN2 [PMID 1319997, 2558572, 3144974, 8474027, 15143197, 16452634 and 2 more]; HRAS [PMID 1319997, 1379346, 2558572, 3144974, 7637786, 7684828 and 32 more]; KRAS [PMID 1319997, 2558572, 3144974, 8474027, 10918068, 12782630 and 4 more]; NFATC2 [PMID 1319997, 2558572, 3144974, 8474027, 15117942, 15143197 and 2 more]; NRAS [PMID 1319997, 1379346, 2558572, 3144974, 8474027, 9228027 and 12 more]; PRKCA [PMID 1319997, 1333955, 1644792, 2550068, 2558572, 2841328 and 42 more]; PRKCB [PMID 1319997, 1333955, 1644792, 2550068, 2558572, 2841328 and 34 more]; PRKCD [PMID 1319997, 1333955, 1644792, 2550068, 2558572, 2841328 and 43 more]; PRKCE [PMID 1319997, 1333955, 1644792, 2550068, 2558572, 2841328 and 34 more]; PRKCG [PMID 1319997, 1333955, 1644792, 2550068, 2558572, 2841328 and 25 more]; PRKCH [PMID 1319997, 1333955, 1644792, 2550068, 2558572, 2841328 and 22 more]; PRKCQ [PMID 1319997, 1333955, 1644792, 2550068, 2558572, 2841328 and 36 more]; PRRT2 [PMID 1319997, 2558572, 3144974, 8474027, 10342794, 11532940 and 3 more]; RASGRP1 [PMID 1319997, 1333955, 1644792, 2550068, 2558572, 2841328 and 37 more]; RASGRP2 [PMID 1319997, 1333955, 1644792, 2550068, 2558572, 2841328 and 31 more]; RRAS [PMID 1319997, 2558572, 3144974, 8474027, 9228027, 10777492 and 10 more]; TRPC3 [PMID 1319997, 1333955, 1644792, 2550068, 2558572, 2841328 and 32 more].
GRB2 changes the state of PIK3CA [PMID 1375946, 1381348, 1652056, 1718989, 7499247, 7513258 and 62 more]; PIK3R1 [PMID 1375946, 1381348, 1718989, 7499247, 7513258, 8383963 and 35 more]; PRRT2 [PMID 10342794, 11532940, 12640123].
HRAS changes the state of PIK3CA [PMID 1375946, 1381348, 1652056, 1718989, 7499247, 7513258 and 55 more]; PIK3R1 [PMID 1375946, 1381348, 1718989, 7499247, 7513258, 8052307 and 28 more].
INPP5D changes the state of ARFGAP1 [PMID 1319997, 2558572, 3144974, 8474027, 9388229, 15143197 and 2 more]; CALM1, CALM2, CALM3 [PMID 1319997, 2558572, 3144974, 8474027, 12429574, 15143197 and 4 more]; CHN2 [PMID 1319997, 2558572, 3144974, 8474027, 15143197, 16452634 and 2 more]; HRAS [PMID 1319997, 1379346, 2558572, 3144974, 7637786, 7684828 and 47 more]; KRAS [PMID 1319997, 2558572, 3144974, 8474027, 10918068, 12782630 and 4 more]; NFATC2 [PMID 1319997, 2558572, 3144974, 8474027, 15117942, 15143197 and 2 more]; NRAS [PMID 1319997, 1379346, 2558572, 3144974, 8474027, 9228027 and 12 more]; PRKCA [PMID 1319997, 1334462, 2196173, 2558572, 3144974, 8319594 and 14 more]; PRKCB [PMID 1319997, 1334462, 2196173, 2558572, 3144974, 8319594 and 8 more]; PRKCD [PMID 1319997, 1334462, 2196173, 2558572, 3144974, 7499357 and 22 more]; PRKCE [PMID 1319997, 1334462, 2196173, 2558572, 3144974, 7737351 and 13 more]; PRKCG [PMID 1319997, 2558572, 3144974, 8319594, 8474027, 9296496 and 4 more]; PRKCH [PMID 1319997, 2558572, 3144974, 8319594, 8474027, 15143197 and 2 more]; PRKCQ [PMID 1319997, 1334462, 2196173, 2558572, 3144974, 3919143 and 15 more]; PRRT2 [PMID 1319997, 2558572, 3144974, 8474027, 10342794, 11532940 and 3 more]; RASGRP1 [PMID 1319997, 1334462, 2196173, 2558572, 3144974, 8474027 and 9 more]; RASGRP2 [PMID 1319997, 1334462, 2196173, 2558572, 3144974, 8474027 and 9 more]; RRAS [PMID 1319997, 2558572, 3144974, 8474027, 9228027, 10777492 and 10 more]; TRPC3 [PMID 1319997, 1334462, 2196173, 2558572, 3144974, 8474027 and 7 more].
ITGAV changes the state of PIK3CA, PIK3R1 [PMID 1375946, 1381348, 1718989, 7499247, 7513258, 8383963 and 27 more].
JAK1 changes the state of PIK3CA [PMID 1375946, 1381348, 1652056, 1718989, 7499247, 7499365 and 71 more]; PIK3R1 [PMID 1375946, 1381348, 1718989, 7499247, 7499365, 7513258 and 43 more]; PRRT2 [PMID 1883394, 8125934, 9846481, 10677043, 11287959, 11532940 and 11 more].
LYN changes the state of ARFGAP1 [PMID 1319997, 1708307, 2558572, 3144974, 8125934, 8316840 and 21 more]; CALM1, CALM2, CALM3 [PMID 1319997, 1708307, 2558572, 3144974, 8125934, 8316840 and 23 more]; CHN2 [PMID 1319997, 1708307, 2558572, 3144974, 8125934, 8316840 and 21 more]; GRB2 [PMID 1374684, 1381348, 2466336, 2833705, 7518558, 7543144 and 152 more]; HRAS [PMID 1319997, 1371879, 1377053, 1379346, 1569084, 1708307 and 150 more]; KRAS [PMID 1319997, 1371879, 1377053, 1569084, 1708307, 1721591 and 130 more]; NFATC2 [PMID 1319997, 1708307, 2558572, 3144974, 8125934, 8316840 and 21 more]; NRAS [PMID 1319997, 1371879, 1377053, 1379346, 1569084, 1708307 and 134 more]; PIK3CA, PIK3R1 [PMID 1375946, 1381348, 1718989, 7499247, 7513258, 7528218 and 29 more]; PRKCA [PMID 1319997, 1334462, 1708307, 2196173, 2558572, 3144974 and 38 more]; PRKCB [PMID 1319997, 1334462, 1708307, 2196173, 2558572, 3144974 and 32 more]; PRKCD [PMID 1319997, 1334462, 1708307, 2196173, 2558572, 3144974 and 47 more]; PRKCE [PMID 1319997, 1334462, 1708307, 2196173, 2558572, 3144974 and 37 more]; PRKCG [PMID 1319997, 1708307, 2558572, 3144974, 8125934, 8316840 and 23 more]; PRKCH [PMID 1319997, 1708307, 2558572, 3144974, 8125934, 8316840 and 21 more]; PRKCQ [PMID 1319997, 1334462, 1708307, 2196173, 2558572, 3144974 and 39 more]; PRRT2 [PMID 1319997, 1708307, 2558572, 3144974, 8125934, 8316840 and 22 more]; RASGRP1 [PMID 1319997, 1334462, 1708307, 2196173, 2558572, 3144974 and 33 more]; RASGRP2 [PMID 1319997, 1334462, 1708307, 2196173, 2558572, 3144974 and 33 more]; RRAS [PMID 1319997, 1708307, 2558572, 3144974, 8125934, 8316840 and 29 more]; SHC1 [PMID 1374684, 1381348, 2466336, 2833705, 7518558, 7543144 and 143 more]; SOS1 [PMID 1374684, 1381348, 2466336, 2833705, 7518558, 7543144 and 149 more]; TRPC3 [PMID 1319997, 1334462, 1708307, 2196173, 2558572, 3144974 and 31 more].
Each of MAPK1, MAPK3 changes the state of ELK1 [PMID 7588619, 7889942, 8007980, 8262053, 8386592, 8477450 and 45 more].
PDGFRA changes the state of GRB2 [PMID 1374684, 1381348, 2466336, 2833705, 7543144, 7624799 and 138 more]; JAK1 [PMID 9788278]; PIK3CA, PIK3R1 [PMID 1375946, 1381348, 1718989, 7499247, 7513258, 8383963 and 27 more]; PLCG1 [PMID 1374684, 1381348, 1656221, 2466336, 2472219, 2833705 and 147 more]; SHC1 [PMID 1374684, 1381348, 2466336, 2833705, 7543144, 7624799 and 128 more]; SOS1 [PMID 1374684, 1381348, 2466336, 2833705, 7543144, 7624799 and 135 more].
Each of PLCB1, PLCB2, PLCB3 changes the state of ARFGAP1 [PMID 1319997, 1708307, 2558572, 3144974, 8125934, 8316840 and 21 more]; CALM1, CALM2, CALM3 [PMID 1319997, 1708307, 2558572, 3144974, 8125934, 8316840 and 23 more]; CHN2 [PMID 1319997, 1708307, 2558572, 3144974, 8125934, 8316840 and 21 more]; HRAS [PMID 1319997, 1379346, 1708307, 2558572, 3144974, 7637786 and 51 more]; KRAS [PMID 1319997, 1708307, 2558572, 3144974, 8125934, 8316840 and 23 more]; NFATC2 [PMID 1319997, 1708307, 2558572, 3144974, 8125934, 8316840 and 21 more]; NRAS [PMID 1319997, 1379346, 1708307, 2558572, 3144974, 8125934 and 31 more]; PRKCA [PMID 1319997, 1333955, 1374290, 1376928, 1599430, 1644792 and 68 more]; PRKCB [PMID 1319997, 1333955, 1374290, 1376928, 1599430, 1644792 and 60 more]; PRKCD [PMID 1319997, 1333955, 1374290, 1376928, 1599430, 1644792 and 69 more]; PRKCE [PMID 1319997, 1333955, 1374290, 1376928, 1599430, 1644792 and 60 more]; PRKCG [PMID 1319997, 1333955, 1374290, 1376928, 1599430, 1644792 and 51 more]; PRKCH [PMID 1319997, 1333955, 1374290, 1376928, 1599430, 1644792 and 48 more]; PRKCQ [PMID 1319997, 1333955, 1374290, 1376928, 1599430, 1644792 and 62 more]; PRRT2 [PMID 1319997, 1708307, 2558572, 3144974, 8125934, 8316840 and 22 more]; RASGRP1 [PMID 1319997, 1333955, 1374290, 1376928, 1599430, 1644792 and 63 more]; RASGRP2 [PMID 1319997, 1333955, 1374290, 1376928, 1599430, 1644792 and 57 more]; RRAS [PMID 1319997, 1708307, 2558572, 3144974, 8125934, 8316840 and 29 more]; TRPC3 [PMID 1319997, 1333955, 1374290, 1376928, 1599430, 1644792 and 58 more].
PLCG1 changes the state of ARFGAP1 [PMID 1319997, 1708307, 2558572, 3144974, 8125934, 8316840 and 23 more]; CALM1, CALM2, CALM3 [PMID 1319997, 1708307, 2558572, 3144974, 8125934, 8316840 and 25 more]; CHN2 [PMID 1319997, 1708307, 2558572, 3144974, 8125934, 8316840 and 23 more]; HRAS [PMID 1319997, 1379346, 1708307, 2558572, 3144974, 7637786 and 53 more]; KRAS [PMID 1319997, 1708307, 2558572, 3144974, 8125934, 8316840 and 25 more]; NFATC2 [PMID 1319997, 1708307, 2558572, 3144974, 8125934, 8316840 and 23 more]; NRAS [PMID 1319997, 1379346, 1708307, 2558572, 3144974, 8125934 and 33 more]; PRKCA [PMID 1319997, 1333955, 1644792, 1708307, 2550068, 2558572 and 62 more]; PRKCB [PMID 1319997, 1333955, 1644792, 1708307, 2550068, 2558572 and 54 more]; PRKCD [PMID 1319997, 1333955, 1644792, 1708307, 2550068, 2558572 and 63 more]; PRKCE [PMID 1319997, 1333955, 1644792, 1708307, 2550068, 2558572 and 54 more]; PRKCG [PMID 1319997, 1333955, 1644792, 1708307, 2550068, 2558572 and 45 more]; PRKCH [PMID 1319997, 1333955, 1644792, 1708307, 2550068, 2558572 and 42 more]; PRKCQ [PMID 1319997, 1333955, 1644792, 1708307, 2550068, 2558572 and 56 more]; PRRT2 [PMID 1319997, 1708307, 2558572, 3144974, 8125934, 8316840 and 24 more]; RASGRP1 [PMID 1319997, 1333955, 1644792, 1708307, 2550068, 2558572 and 57 more]; RASGRP2 [PMID 1319997, 1333955, 1644792, 1708307, 2550068, 2558572 and 51 more]; RRAS [PMID 1319997, 1708307, 2558572, 3144974, 8125934, 8316840 and 31 more]; TRPC3 [PMID 1319997, 1333955, 1644792, 1708307, 2550068, 2558572 and 52 more].
PLCG2 changes the state of ARFGAP1 [PMID 1319997, 1708307, 2558572, 3144974, 8125934, 8316840 and 21 more]; CALM1, CALM2, CALM3 [PMID 1319997, 1708307, 2558572, 3144974, 8125934, 8316840 and 23 more]; CHN2 [PMID 1319997, 1708307, 2558572, 3144974, 8125934, 8316840 and 21 more]; HRAS [PMID 1319997, 1379346, 1708307, 2558572, 3144974, 7637786 and 51 more]; KRAS [PMID 1319997, 1708307, 2558572, 3144974, 8125934, 8316840 and 23 more]; NFATC2 [PMID 1319997, 1708307, 2558572, 3144974, 8125934, 8316840 and 21 more]; NRAS [PMID 1319997, 1379346, 1708307, 2558572, 3144974, 8125934 and 31 more]; PRKCA [PMID 1319997, 1333955, 1334462, 1374290, 1376928, 1599430 and 71 more]; PRKCB [PMID 1319997, 1333955, 1334462, 1374290, 1376928, 1599430 and 63 more]; PRKCD [PMID 1319997, 1333955, 1334462, 1374290, 1376928, 1599430 and 72 more]; PRKCE [PMID 1319997, 1333955, 1334462, 1374290, 1376928, 1599430 and 63 more]; PRKCG [PMID 1319997, 1333955, 1374290, 1376928, 1599430, 1644792 and 51 more]; PRKCH [PMID 1319997, 1333955, 1374290, 1376928, 1599430, 1644792 and 48 more]; PRKCQ [PMID 1319997, 1333955, 1334462, 1374290, 1376928, 1599430 and 65 more]; PRRT2 [PMID 1319997, 1708307, 2558572, 3144974, 8125934, 8316840 and 22 more]; RASGRP1 [PMID 1319997, 1333955, 1334462, 1374290, 1376928, 1599430 and 66 more]; RASGRP2 [PMID 1319997, 1333955, 1334462, 1374290, 1376928, 1599430 and 60 more]; RRAS [PMID 1319997, 1708307, 2558572, 3144974, 8125934, 8316840 and 29 more]; TRPC3 [PMID 1319997, 1333955, 1334462, 1374290, 1376928, 1599430 and 61 more].
Each of PRKCQ, TRPC3 changes the state of PRRT2 [PMID 1883394, 8125934, 9846481, 10677043, 11287959, 11532940 and 11 more].
SHC1 changes the state of PIK3CA [PMID 1375946, 1381348, 1652056, 1718989, 7499247, 7508938 and 67 more]; PIK3R1 [PMID 1375946, 1381348, 1718989, 7499247, 7508938, 7513258 and 39 more].
SOS1 changes the state of PIK3CA [PMID 1375946, 1381348, 1652056, 1718989, 7499247, 7513258 and 55 more]; PIK3R1 [PMID 1375946, 1381348, 1718989, 7499247, 7513258, 8383963 and 27 more].
SYK changes the state of ARFGAP1 [PMID 1319997, 1708307, 2558572, 3144974, 8125934, 8316840 and 21 more]; CALM1, CALM2, CALM3 [PMID 1319997, 1708307, 2558572, 3144974, 8125934, 8316840 and 23 more]; CHN2 [PMID 1319997, 1708307, 2558572, 3144974, 8125934, 8316840 and 21 more]; GRB2 [PMID 1374684, 1381348, 1708307, 2466336, 2833705, 7518558 and 155 more]; HRAS [PMID 1319997, 1379346, 1708307, 2558572, 3144974, 7637786 and 51 more]; KRAS [PMID 1319997, 1708307, 2558572, 3144974, 8125934, 8316840 and 27 more]; NFATC2 [PMID 1319997, 1708307, 2558572, 3144974, 8125934, 8316840 and 21 more]; NRAS [PMID 1319997, 1379346, 1708307, 2558572, 3144974, 8125934 and 31 more]; PIK3CA, PIK3R1 [PMID 1375946, 1381348, 1718989, 7499247, 7513258, 7528218 and 40 more]; PRKCA [PMID 1319997, 1374290, 1376928, 1599430, 1705565, 1708307 and 48 more]; PRKCB [PMID 1319997, 1374290, 1376928, 1599430, 1705565, 1708307 and 39 more]; PRKCD [PMID 1319997, 1374290, 1376928, 1599430, 1705565, 1708307 and 38 more]; PRKCE [PMID 1319997, 1374290, 1376928, 1599430, 1705565, 1708307 and 38 more]; PRKCG [PMID 1319997, 1374290, 1376928, 1599430, 1705565, 1708307 and 35 more]; PRKCH [PMID 1319997, 1374290, 1376928, 1599430, 1705565, 1708307 and 32 more]; PRKCQ [PMID 1319997, 1374290, 1376928, 1599430, 1705565, 1708307 and 38 more]; PRRT2 [PMID 1319997, 1708307, 2558572, 3144974, 8125934, 8316840 and 22 more]; RASGRP1 [PMID 1319997, 1374290, 1376928, 1599430, 1705565, 1708307 and 40 more]; RASGRP2 [PMID 1319997, 1374290, 1376928, 1599430, 1705565, 1708307 and 34 more]; RRAS [PMID 1319997, 1708307, 2558572, 3144974, 8125934, 8316840 and 29 more]; SHC1 [PMID 1374684, 1381348, 1708307, 2466336, 2833705, 7518558 and 161 more]; SOS1 [PMID 1374684, 1381348, 1708307, 2466336, 2833705, 7518558 and 152 more]; TRPC3 [PMID 1319997, 1374290, 1376928, 1599430, 1705565, 1708307 and 36 more].
Each of MAPK1, MAPK3 controls phosphorylation of ELK1 [PMID 7588619, 7889942, 8007980, 8262053, 8386592, 8477450 and 42 more].
PDGFRA controls phosphorylation of JAK1 [PMID 9788278]; PLCG1 [PMID 7535778, 10579907, 15879121].
PRRT2 controls phosphorylation of ELK1 [PMID 7889942, 8262053, 8386592, 9927426].
JUN controls expression of FOS [PMID 2115122, 2122257, 2498806, 2839774].
Each of BCL6, BCR, CD79A, CD79B, EDNRA, EDNRB, GNA11, GNA14, GNA15, GNAQ, INPP5D controls production of 1D-myo-inositol 1,4,5-trisphosphate [PMID 1319997, 2558572, 3144974, 8474027, 15143197, 16452634 and 1 more].
Each of BLNK, BTK, LYN, SYK controls production of 1D-myo-inositol 1,4,5-trisphosphate [PMID 1319997, 1708307, 2558572, 3144974, 8125934, 8316840 and 20 more].
EDN1 controls production of 1D-myo-inositol 1,4,5-trisphosphate [PMID 1319997, 2558572, 3144974, 8474027, 11911850, 15143197 and 3 more].
Each of PLCB1, PLCB2, PLCB3 controls production of 1D-myo-inositol 1,4,5-trisphosphate [PMID 1319997, 1328213, 1708307, 2558572, 3144974, 7683662 and 35 more].
PLCG1 controls production of 1D-myo-inositol 1,4,5-trisphosphate [PMID 1319997, 1708307, 2558572, 3144974, 7486687, 8050374 and 34 more].
PLCG2 controls production of 1D-myo-inositol 1,4,5-trisphosphate [PMID 1319997, 1708307, 2558572, 3144974, 8125934, 8316840 and 28 more].
Found in complexes with one another: CRK, PDGFRA, RAPGEF1 [PMID 9546424, 9564038, 11114738, 18483217].
Found in complexes with one another: CAV1, PDGFRA.
Found in complexes with one another: CAV3, PDGFRA.
Found in complexes with one another: CRKL, PDGFRA [PMID 9546424].
Found in complexes with one another: ITGAV, PDGFRA.
Found in complexes with one another: PDGFRA, SHB.
Found in complexes with one another: PDGFRA, SHF.
Found in complexes with one another: GRB2, SHC1, SOS1 [PMID 7556090, 8112292, 9489702, 9716598, 11071869, 11377828 and 7 more].
Found in complexes with one another: ELK1, SRF [PMID 7540136].
Found in complexes with one another: FOS, JUN [PMID 7816143, 8628277, 9334186, 9443941, 9510247, 9732876 and 8 more].
Found in complexes with one another: PIK3CA, PIK3R1 [PMID 10372961, 10508235, 11114738, 13678960, 14681455, 15689573 and 7 more].

Genes (64): ARFGAP1, BCL6, BCR, BLNK, BTK, CALM1, CALM2, CALM3, CAV1, CAV3, CD79A, CD79B, CHN2, CRK, CRKL, CSNK2A1, EDN1, EDNRA, EDNRB, ELK1, FOS, GNA11, GNA14, GNA15, GNAQ, GRB2, HRAS, INPP5D, ITGAV, JAK1, JUN, KRAS, LYN, MAPK1, MAPK3, NFATC2, NRAS, PDGFRA, PIK3CA, PIK3R1, PLCB1, PLCB2, PLCB3, PLCG1, PLCG2, PRKCA, PRKCB, PRKCD, PRKCE, PRKCG, PRKCH, PRKCQ, PRRT2, RAPGEF1, RASGRP1, RASGRP2, RRAS, SHB, SHC1, SHF, SOS1, SRF, SYK, TRPC3
Small molecules (3): 1D-myo-inositol 1,4,5-trisphosphate; Ca ++; GTP

Pathway: PDGFR-alpha signaling pathway